Pathway figure: Network analysis of proteome datasets in M1 polarized (vs
Paper: Integrated Functional Analysis of the Nuclear Proteome of Classically and Alternatively Activated Macrophages. John E. Wiktorowicz, et al. Mediators Inflamm. 2019;2019:3481430. PMC6515079, Figure 9
Possible Homo sapiens genes, matched automatically to the figure's text: YWHAG, HES6, ACTB, DDX5, KRT10, CNR2, MSH3, CP, CD59, RPSA, ALDOA, MACF1, KHSRP, HSPA9, HSPA8, ACTG1, HNRNPC, PRDX1

Caption: Network analysis of proteome datasets in M1 polarized (vs. M0) Mφ. Integrated nuclear proteome of polarized and control Mφ was developed as described in Materials and Methods, and protein spots that were differentially abundant or posttranslationally modified in M1 Mφ (fold change: ≥|1.5|, p value ≤ 0.05) were identified by mass spectrometry. Ingenuity Pathway Analysis of the differential proteome datasets presented Table was performed to develop the networks. Shown are changes in abundance (a, c), RoR values indicating S-nitrosylation (b), and phosphorylation (d) of protein spots linked to disease and function networks in M1 vs. M0 Mφ. In the networks, the intensity of pink/red and green colors shows the extent of increase and decrease in protein abundance, RoR values, or phosphorylation levels, respectively, in M1 (vs. M0) Mφ. Brownish orange node/lines and blue node/lines show predicted activation and inhibition, respectively, of a pathway. Gray and yellow lines are used when putative effect is not completely understood. Note that several molecules that are predicted to be associated with change in cytoskeletal organization and cell movement were changed in abundance as well as S-nitrosylation, and molecules predicted to be associated with endocytosis/phagocytosis and cell death/cell survival were significantly changed in abundance and phosphorylation.
